Organism: Populus euphratica (Euphrates poplar)

Sub-pathway: L-isoleucine from 2-oxobutanoate
Step 2 of 4: Ketol-acid reductoisomerase, chloroplastic, UniProt P84534, EC 1.1.1.86
  (2R)-2,3-dihydroxy-3-methylbutanoate + NADP(+) = (2S)-2-acetolactate + NADPH + H(+) [RHEA:22068]
  (2R,3R)-2,3-dihydroxy-3-methylpentanoate + NADP(+) = (S)-2-ethyl-2-hydroxy-3-oxobutanoate + NADPH + H(+) [RHEA:13493]
  Cofactors: Mg(2+)
  Location: Plastid, chloroplast

Pathway: L-isoleucine biosynthesis (amino-acid biosynthesis) in Populus euphratica (Euphrates poplar).
